Relations of Homo sapiens SNORD13P1 in Comparative Toxicogenomics Database, through Pathway Commons

SNORD13P1 is affected by Lactic Acid [PMID 30851411]; methylisothiazolinone [PMID 31629900].